sn-1 linoleoyl-lipid 6-desaturase
KEGG ortholog K00508
Symbol: desD
EC: 1.14.19.46

Reactions catalysed:
- Linoleate + 2 Reduced ferredoxin + Oxygen + 2 H+ <=> (6Z,9Z,12Z)-Octadecatrienoic acid + 2 Oxidized ferredoxin + 2 H2O (R07063)

Pathways:
- Linoleic acid metabolism (map00591)
- Metabolic pathways (map01100)

Functional classification:
- KEGG Orthology (KO) > Brite Hierarchies > Protein families: metabolism > Lipid biosynthesis proteins
- Enzymes > 1. Oxidoreductases > 1.14  Acting on paired donors, with incorporation or reduction of molecular oxygen > 1.14.19  With oxidation of a pair of donors resulting in the reduction of O2 to two molecules of water > 1.14.19.3  acyl-CoA 6-desaturase
- Lipid biosynthesis proteins > Desaturase > Front-end

Genes in model organisms:
- Synechocystis sp. PCC 6803: desD(des6)

Cross-references:
- COG: COG3239
- GO: 0016213

References:
- Reddy AS et al. Isolation of a delta 6-desaturase gene from the cyanobacterium Synechocystis sp. strain PCC 6803 by gain-of-function expression in Anabaena sp. strain PCC 7120. Plant Mol Biol 22:293-300 (1993) PMID:8389613
